LILRB2: innate immunity interactions
Curated in InnateDB. Organism: Homo sapiens.

- LILRB2 interacts with CD1D (physical association). pull down, kidney cell line, PMID 19124746
- LILRB2 interacts with HLA-A (physical association). pull down, kidney cell line, PMID 19124746
- PTPN6 interacts with LILRB2 (physical association). two hybrid, PMID 12163025; affinity chromatography technology, PMID 9531263; affinity chromatography technology, PMID 9842885